SynGO synapse annotation of Rpl5
GO-CAM causal activity model. Organism: Mus musculus.
Rationale: 18/5/2018 Pim rule: NAS_CPLX_1 rationale: Ribosomes are present in the axonal compartment (Fig.1, RL22 used as marker protein using the RiboTag mouse line; electron and fluorescence microscopy) and protein translation is shown to occur in this compartment (PMID:27321671). RL5 is a generally accepted constituent of the ribosome. No functions of RL5 are known independent from the ribosomal complex. Inference to term "ribosome (GO:0005840)" part_of "presynapse (GO:0098793)" is trivial. C_ref CC: SynGO ID #1681 ("presynaptic ribosome") P_inf CC: SynGO ID #606 P_inf CC additional: - Bayes et al.(2012), PMID:23071613, TableS1, prep:psd - Distler et al.(2014), PMID:25211037, Table S1, prep:synapse - Collins et al.(2006), PMID:16635246, consensus, prep:psd Complex membership: RL5 protein is a fixed member of the 60S ribosomal subunit complex. - Shown in crystal structure (PMID:28138070, see Fig.1, name: ul18) - GO annotations to "structural constituent of ribosome (GO:0003735)" (ISO and IEA). Experimental description: Here we present a large-scale proteomic analysis of the postsynaptic proteome (PSP) of mouse brain. p.17
Gene products: Rpl5

Annotated activities:
1. activity of Rpl5 [author statement without traceable support: PMID 16635246]
   occurs in: ribosome (part of presynapse) [PMID 16635246]